Curated chemical-gene interactions, Comparative Toxicogenomics Database (part 2 of 2)
Organism: Mus musculus

- the compound inhibits the reaction [Dietary Fats results in decreased phosphorylation of PRKAA2 protein] (PMID 38006352)
- the compound inhibits the reaction [lipopolysaccharide, E. coli O26-B6 results in increased expression of PTGS2 mRNA] (PMID 36219321)
- the compound inhibits the reaction [lipopolysaccharide, E coli O55-B5 results in increased expression of PTGS2 protein] (PMID 37734199)
- the compound inhibits the reaction [potassium oxonate results in increased expression of PYCARD protein] (PMID 25499818)
- the compound inhibits the reaction [TNFSF11 protein results in increased expression of RAC1 protein] (PMID 39548856)
- the compound inhibits the reaction [Dextran Sulfate results in increased phosphorylation of RELA protein] (PMID 36577154)
- the compound inhibits the reaction [Dietary Fats results in increased phosphorylation of RELA protein] (PMID 35755273, 38006352)
- the compound inhibits the reaction [lipopolysaccharide, E. coli O26-B6 results in increased phosphorylation of and affects the localization of RELA protein] (PMID 36219321)
- the compound inhibits the reaction [lipopolysaccharide, E coli O55-B5 results in increased phosphorylation of RELA protein] (PMID 30056259, 37734199)
- the compound inhibits the reaction [lipopolysaccharide, Escherichia coli O111 B4 results in increased phosphorylation of RELA protein] (PMID 36577154)
- the compound inhibits the reaction [Lipopolysaccharides results in increased phosphorylation of and results in increased activity of RELA protein] (PMID 30145653)
- the compound inhibits the reaction [Lipopolysaccharides results in increased phosphorylation of RELA protein] (PMID 29311940)
- the compound inhibits the reaction [potassium oxonate results in increased phosphorylation of RELA protein] (PMID 25499818)
- the compound inhibits the reaction [TNFSF11 protein affects the localization of RELA protein] (PMID 32039519)
- the compound inhibits the reaction [Dietary Fats results in increased phosphorylation of RPS6 protein] (PMID 35755273)
- the compound inhibits the reaction [Dietary Fats results in increased phosphorylation of RPS6KB1 protein] (PMID 35755273)
- RXRA protein affects the reaction [the compound results in increased expression of TFAM mRNA] (PMID 38175708)
- RXRA protein affects the reaction [the compound results in increased expression of UCP1 mRNA] (PMID 38175708)
- the compound inhibits the reaction [Dietary Fats results in increased expression of SCD1 mRNA] (PMID 35755273)
- the compound inhibits the reaction [potassium oxonate results in increased expression of SLC22A12 protein] (PMID 25499818)
- the compound inhibits the reaction [potassium oxonate results in increased expression of SLC22A2 protein] (PMID 25499818)
- the compound inhibits the reaction [potassium oxonate results in increased expression of SLC22A4 protein] (PMID 25499818)
- the compound inhibits the reaction [potassium oxonate results in increased expression of SLC22A5 protein] (PMID 25499818)
- the compound inhibits the reaction [potassium oxonate results in increased expression of SLC22A6 protein] (PMID 25499818)
- the compound inhibits the reaction [lipopolysaccharide, E coli O55-B5 results in decreased expression of SLC40A1 protein] (PMID 37734199)
- the compound inhibits the reaction [lipopolysaccharide, E coli O55-B5 results in decreased expression of SLC7A11 protein] (PMID 37734199)
- the compound inhibits the reaction [Dietary Fats results in increased phosphorylation of SMAD3 protein] (PMID 38006352)
- 3-methyladenine inhibits the reaction [the compound results in increased expression of SOD1 protein] (PMID 37126988)
- the compound inhibits the reaction [Dietary Fats results in decreased expression of SOD1 protein] (PMID 38006352)
- 3-methyladenine inhibits the reaction [the compound results in decreased expression of SQSTM1 protein] (PMID 37126988)
- the compound inhibits the reaction [Dietary Fats results in decreased expression of SQSTM1 mRNA] (PMID 35755273)
- the compound promotes the reaction [Acetaminophen results in increased expression of SQSTM1 protein] (PMID 37107324)
- dorsomorphin inhibits the reaction [the compound results in decreased expression of SREBF1 mRNA] (PMID 35565866)
- the compound inhibits the reaction [Dietary Fats results in increased expression of SREBF1 mRNA] (PMID 35565866, 35755273)
- 3-methyladenine inhibits the reaction [the compound affects the localization of TFEB protein] (PMID 37126988)
- the compound inhibits the reaction [Dietary Fats results in decreased expression of TFEB mRNA] (PMID 35755273)
- the compound inhibits the reaction [Dietary Fats results in decreased localization of TFEB protein] (PMID 35755273)
- the compound inhibits the reaction [Dietary Fats results in increased phosphorylation of TFEB protein] (PMID 35755273)
- TFEB gene mutant form results in decreased susceptibility to the compound (PMID 35755273)
- the compound inhibits the reaction [lipopolysaccharide, E coli O55-B5 results in increased expression of TFRC protein] (PMID 37734199)
- the compound inhibits the reaction [Dietary Fats results in increased expression of TGFB1 protein] (PMID 38006352)
- the compound inhibits the reaction [Dextran Sulfate results in decreased expression of TJP1 protein] (PMID 36577154)
- the compound inhibits the reaction [Dietary Fats results in decreased expression of TJP1 mRNA] (PMID 33982526)
- the compound inhibits the reaction [potassium oxonate results in increased expression of TLR2 protein] (PMID 25499818)
- the compound inhibits the reaction [Dietary Fats results in increased expression of TLR4 protein] (PMID 38006352)
- the compound inhibits the reaction [Lipopolysaccharides results in increased expression of TLR4 protein] (PMID 29311940, 30145653)
- the compound inhibits the reaction [potassium oxonate results in increased expression of TLR4 protein] (PMID 25499818)
- 2-chloro-5-nitrobenzanilide inhibits the reaction [the compound inhibits the reaction [lipopolysaccharide, E coli O55-B5 results in increased secretion of TNF protein]] (PMID 30056259)
- 3-methyladenine inhibits the reaction [the compound results in decreased expression of TNF protein] (PMID 37126988)
- the compound inhibits the reaction [Acetaminophen results in increased expression of TNF mRNA] (PMID 37107324)
- the compound inhibits the reaction [Dextran Sulfate results in increased expression of TNF protein] (PMID 36577154)
- the compound inhibits the reaction [Dietary Fats results in increased expression of and results in increased secretion of TNF protein] (PMID 33982526)
- the compound inhibits the reaction [Dietary Fats results in increased expression of TNF protein] (PMID 38006352)
- the compound inhibits the reaction [lipopolysaccharide, E. coli O26-B6 results in increased secretion of TNF protein] (PMID 36219321)
- the compound inhibits the reaction [lipopolysaccharide, E coli O55-B5 results in increased expression of TNF mRNA] (PMID 30056259)
- the compound inhibits the reaction [lipopolysaccharide, E coli O55-B5 results in increased expression of TNF protein] (PMID 37734199)
- the compound inhibits the reaction [lipopolysaccharide, E coli O55-B5 results in increased secretion of TNF protein] (PMID 30056259, 37734199)
- the compound inhibits the reaction [lipopolysaccharide, Escherichia coli O111 B4 results in increased expression of TNF mRNA] (PMID 36577154)
- the compound inhibits the reaction [lipopolysaccharide, Escherichia coli O111 B4 results in increased secretion of TNF protein] (PMID 36577154)
- the compound inhibits the reaction [Lipopolysaccharides results in increased expression of TNF mRNA] (PMID 29311940, 30145653)
- the compound inhibits the reaction [Lipopolysaccharides results in increased expression of TNF protein] (PMID 30145653)
- the compound inhibits the reaction [Lipopolysaccharides results in increased secretion of TNF protein] (PMID 29311940)
- the compound inhibits the reaction [TNFSF11 protein results in increased expression of TRAF6 protein] (PMID 39548856)
- dorsomorphin inhibits the reaction [the compound results in increased expression of UCP1 mRNA] (PMID 35565866)
- 3-methyladenine inhibits the reaction [the compound results in increased expression of VEGFA protein] (PMID 37126988)
- the compound inhibits the reaction [Dietary Fats results in increased expression of WNT1 protein] (PMID 38006352)

Effects on cell and tissue processes:
- the compound inhibits the reaction [4-iodo-2,5-dimethoxyphenylisopropylamine results in increased adult behavior], in Head (PMID 26963248)
- the compound results in increased autophagy, in Liver, Hepatocytes (PMID 37107324)
- the compound inhibits the reaction [TNFSF11 protein results in increased bone resorption], in RAW 264.7 Cells (PMID 39548856)
- [the compound co-treated with MK 2206] inhibits the reaction [CALM4 protein results in increased cell chemotaxis], in Aorta, Myocytes, Smooth Muscle (PMID 36395561)
- the compound results in decreased cell chemotaxis, in Colon, Cell Line, Tumor (PMID 27180984)
- the compound results in decreased cell growth, in Colon, Cell Line, Tumor (PMID 27180984)
- [the compound co-treated with MK 2206] inhibits the reaction [CALM4 protein results in increased cell population proliferation], in Aorta, Myocytes, Smooth Muscle (PMID 36395561)
- the compound results in decreased cell population proliferation, in 3T3-L1 Cells (PMID 33841152)
- dorsomorphin inhibits the reaction [[the compound affects cellular lipid metabolic process] which results in decreased abundance of Lipids], in 3T3-L1 Cells (PMID 35565866)
- [the compound affects cellular lipid metabolic process] which results in decreased abundance of Lipids, in 3T3-L1 Cells (PMID 35565866)
- the compound affects cellular metabolic process, in Bone Marrow, Macrophages, Cells, Cultured (PMID 29333179)
- the compound inhibits the reaction [lipopolysaccharide, E. coli O26-B6 results in increased cellular metabolic process], in RAW 264.7 Cells, Macrophages (PMID 36219321)
- the compound results in decreased cellular metabolic process, in Colon, Cell Line, Tumor (PMID 27180984)
- the compound inhibits the reaction [[Dietary Fats results in increased cellular response to oxidative stress] which results in increased abundance of Reactive Oxygen Species], in Liver (PMID 35755273)
- [the compound affects cholesterol metabolic process] which results in decreased abundance of Cholesterol, in Serum (PMID 35565866)
- [the compound affects cholesterol metabolic process] which results in decreased abundance of Cholesterol, LDL, in Serum (PMID 35565866)
- the compound inhibits the reaction [[Dextran Sulfate results in increased detection of oxidative stress] which results in decreased abundance of Glutathione], in Colon (PMID 36577154)
- the compound inhibits the reaction [[Dextran Sulfate results in increased detection of oxidative stress] which results in increased abundance of Nitrites], in Colon (PMID 36577154)
- the compound inhibits the reaction [[lipopolysaccharide, Escherichia coli O111 B4 results in increased detection of oxidative stress] which results in increased abundance of Nitrites], in RAW 264.7 Cells (PMID 36577154)
- the compound affects fat cell differentiation, in Mesenchymal Stem Cells, Adipocytes (PMID 32535242)
- the compound results in decreased fat cell differentiation, in 3T3-L1 Cells (PMID 33841152)
- the compound inhibits the reaction [[Dietary Fats affects glucose homeostasis] which results in increased abundance of Glucose], in Blood (PMID 35565866)
- the compound inhibits the reaction [[lipopolysaccharide, E coli O55-B5 affects glutathione metabolic process] which results in decreased abundance of Glutathione], in Uterus (PMID 37734199)
- the compound inhibits the reaction [[Acetaminophen results in increased hepatocyte apoptotic process] which results in increased necrotic cell death], in Liver, Hepatocytes (PMID 37107324)
- the compound inhibits the reaction [Dextran Sulfate affects host-mediated regulation of intestinal microbiota composition], in Feces (PMID 35909691)
- the compound inhibits the reaction [[lipopolysaccharide, E coli O55-B5 affects iron ion homeostasis] which results in increased abundance of Iron], in Uterus (PMID 37734199)
- 4,6-dimorpholino-N-(4-nitrophenyl)-1,3,5-triazin-2-amine inhibits the reaction [the compound inhibits the reaction [lipopolysaccharide, E coli O55-B5 results in increased leukocyte migration involved in inflammatory response]], in Uterus (PMID 37734199)
- dorsomorphin inhibits the reaction [the compound inhibits the reaction [lipopolysaccharide, E coli O55-B5 results in increased leukocyte migration involved in inflammatory response]], in Uterus (PMID 37734199)
- the compound inhibits the reaction [lipopolysaccharide, E coli O55-B5 results in increased leukocyte migration involved in inflammatory response], in Uterus (PMID 37734199)
- the compound inhibits the reaction [[Dexamethasone co-treated with 1-Methyl-3-isobutylxanthine co-treated with INS protein] results in increased lipid droplet formation], in 3T3-L1 Cells (PMID 26164185)
- the compound inhibits the reaction [[Dietary Fats co-treated with Streptozocin] results in increased lipid droplet formation], in Liver (PMID 30129056)
- the compound results in decreased lipid droplet formation, in 3T3-L1 Cells, Lipid Droplets (PMID 33841152)
- the compound inhibits the reaction [[lipopolysaccharide, E coli O55-B5 results in increased lipid oxidation] which results in increased abundance of 4-hydroxy-2-nonenal], in Uterus (PMID 37734199)
- the compound inhibits the reaction [[lipopolysaccharide, E coli O55-B5 results in increased lipid oxidation] which results in increased abundance of Malondialdehyde], in Uterus (PMID 37734199)
- the compound inhibits the reaction [Phencyclidine results in increased locomotion involved in locomotory behavior] (PMID 26963248)
- the compound promotes the reaction [Amphetamine results in increased locomotion involved in locomotory behavior] (PMID 26963248)
- the compound inhibits the reaction [lipopolysaccharide, E coli O55-B5 results in increased necrotic cell death], in Uterus (PMID 37734199)
- the compound results in increased negative regulation of bone resorption, in Macrophages, Cells, Cultured (PMID 32039519)
- the compound inhibits the reaction [lipopolysaccharide, E coli O55-B5 results in increased negative regulation of brood size], in Uterus (PMID 37734199)
- the compound inhibits the reaction [Dietary Fats results in increased negative regulation of glutathione biosynthetic process], in Kidney (PMID 38006352)
- the compound inhibits the reaction [Dietary Fats results in increased negative regulation of glutathione peroxidase activity], in Liver (PMID 35755273)
- the compound inhibits the reaction [[Dietary Fats co-treated with Streptozocin] results in increased negative regulation of low-density lipoprotein particle clearance], in Liver (PMID 30129056)
- the compound inhibits the reaction [Dietary Fats results in increased negative regulation of low-density lipoprotein particle clearance], in Blood, Serum (PMID 33982526, 38006352)
- the compound results in increased negative regulation of melanin biosynthetic process, in Skin, Cell Line, Tumor (PMID 23270663)
- the compound results in increased negative regulation of osteoclast differentiation, in Macrophages, Cells, Cultured (PMID 32039519)
- the compound inhibits the reaction [Dietary Fats results in increased negative regulation of superoxide dismutase activity], in Liver (PMID 35755273)
- the compound inhibits the reaction [[lipopolysaccharide, E. coli O26-B6 results in increased nitric oxide metabolic process] which results in increased abundance of Nitric Oxide], in RAW 264.7 Cells, Macrophages (PMID 36219321)
- 2-chloro-5-nitrobenzanilide inhibits the reaction [the compound inhibits the reaction [[lipopolysaccharide, E coli O55-B5 affects nitrite transport] which results in increased secretion of Nitrites]], in Microglia, Cell Line, Transformed (PMID 30056259)
- the compound inhibits the reaction [[lipopolysaccharide, E coli O55-B5 affects nitrite transport] which results in increased secretion of Nitrites], in Microglia, Cell Line, Transformed (PMID 30056259)
- the compound inhibits the reaction [[TNFSF11 protein co-treated with CSF1R protein] results in increased osteoclast differentiation], in Bone Marrow, Macrophages, Cells, Cultured (PMID 29333179)
- the compound inhibits the reaction [TNFSF11 protein results in increased osteoclast differentiation], in RAW 264.7 Cells (PMID 39548856)
- 3-methyladenine inhibits the reaction [the compound results in increased positive regulation of angiogenesis], in Skin, Surgical Flaps (PMID 37126988)
- the compound promotes the reaction [TNFSF11 protein results in increased positive regulation of angiogenesis], in Human Umbilical Vein Endothelial Cells, Cells, Cultured (PMID 32039519)
- the compound results in increased positive regulation of angiogenesis, in Skin, Surgical Flaps (PMID 37126988)
- the compound promotes the reaction [TNFSF11 protein results in increased positive regulation of cell migration], in Human Umbilical Vein Endothelial Cells, Cells, Cultured (PMID 32039519)
- the compound inhibits the reaction [Dietary Fats results in increased positive regulation of cholesterol biosynthetic process], in Blood, Serum (PMID 33982526, 38006352)
- the compound inhibits the reaction [Dietary Fats results in increased positive regulation of fat cell proliferation], in Adipocytes (PMID 33982526)
- the compound inhibits the reaction [Dietary Fats results in increased positive regulation of high-density lipoprotein particle clearance], in Blood, Serum (PMID 38006352)
- the compound inhibits the reaction [Dietary Fats results in increased positive regulation of lipid catabolic process], in Kidney (PMID 38006352)
- the compound inhibits the reaction [[TNFSF11 protein results in increased positive regulation of reactive oxygen species biosynthetic process] which results in increased abundance of Reactive Oxygen Species], in RAW 264.7 Cells (PMID 39548856)
- the compound results in increased positive regulation of T cell proliferation, in Spleen (PMID 35909691)
- the compound results in increased positive regulation of T cell proliferation, in Mesentery, Lymph Nodes (PMID 35909691)
- [the compound co-treated with Dexamethasone co-treated with 1-Methyl-3-isobutylxanthine co-treated with INS protein] results in increased positive regulation of triglyceride biosynthetic process, in 3T3-L1 Cells (PMID 26164185)
- the compound inhibits the reaction [[Dexamethasone co-treated with 1-Methyl-3-isobutylxanthine co-treated with INS protein] results in increased positive regulation of triglyceride biosynthetic process], in 3T3-L1 Cells (PMID 26164185)
- the compound inhibits the reaction [[Dietary Fats co-treated with Streptozocin] results in increased positive regulation of triglyceride biosynthetic process], in Liver (PMID 30129056)
- the compound inhibits the reaction [Dietary Fats results in increased positive regulation of triglyceride biosynthetic process], in Blood, Serum (PMID 33982526, 38006352)
- the compound affects prepulse inhibition (PMID 26963248)
- the compound affects the reaction [Phencyclidine affects prepulse inhibition] (PMID 26963248)
- the compound inhibits the reaction [potassium oxonate results in increased production of molecular mediator involved in inflammatory response], in Kidney (PMID 25499818)
- the compound inhibits the reaction [[lipopolysaccharide, E. coli O26-B6 affects prostaglandin metabolic process] which results in increased abundance of Dinoprostone], in RAW 264.7 Cells, Macrophages (PMID 36219321)
- 2-chloro-5-nitrobenzanilide inhibits the reaction [the compound inhibits the reaction [[lipopolysaccharide, E coli O55-B5 affects prostaglandin secretion] which results in increased secretion of Dinoprostone]], in Microglia, Cell Line, Transformed (PMID 30056259)
- the compound inhibits the reaction [[lipopolysaccharide, E coli O55-B5 affects prostaglandin secretion] which results in increased secretion of Dinoprostone], in Microglia, Cell Line, Transformed (PMID 30056259)
- the compound inhibits the reaction [[lipopolysaccharide, E. coli O26-B6 affects protein import into nucleus] which results in increased import of ATF2 protein], in RAW 264.7 Cells, Macrophages (PMID 36219321)
- the compound inhibits the reaction [[lipopolysaccharide, E. coli O26-B6 affects protein import into nucleus] which results in increased import of RELA protein], in RAW 264.7 Cells, Macrophages (PMID 36219321)
- the compound inhibits the reaction [[lipopolysaccharide, Escherichia coli O111 B4 affects reactive oxygen species metabolic process] which results in increased abundance of Reactive Oxygen Species], in RAW 264.7 Cells, Intracellular Space (PMID 36577154)
- the compound inhibits the reaction [[Dexamethasone co-treated with 1-Methyl-3-isobutylxanthine co-treated with INS protein] affects regulation of glucose metabolic process], in 3T3-L1 Cells (PMID 26164185)
- the compound inhibits the reaction [[Dietary Fats co-treated with Streptozocin] results in decreased regulation of glucose metabolic process], in Blood (PMID 30129056)
- the compound inhibits the reaction [[Dexamethasone co-treated with 1-Methyl-3-isobutylxanthine co-treated with INS protein] affects regulation of lipid metabolic process], in 3T3-L1 Cells (PMID 26164185)
- the compound inhibits the reaction [Phencyclidine results in increased startle response] (PMID 26963248)
- the compound inhibits the reaction [Dextran Sulfate results in decreased superoxide dismutase activity], in Colon (PMID 36577154)
- dorsomorphin inhibits the reaction [[the compound affects triglyceride metabolic process] which results in decreased abundance of Triglycerides], in 3T3-L1 Cells (PMID 35565866)
- [the compound affects triglyceride metabolic process] which results in decreased abundance of Triglycerides, in 3T3-L1 Cells (PMID 33841152, 35565866)
- [the compound affects triglyceride metabolic process] which results in decreased abundance of Triglycerides, in Serum (PMID 35565866)
- [the compound co-treated with MK 2206] inhibits the reaction [CALM4 protein results in increased wound healing, spreading of cells], in Aorta, Myocytes, Smooth Muscle (PMID 36395561)

Compound: nuciferine (MeSH C008692)
